Candidate Homo sapiens genes, from OCR of the figure and alias matching: YAP1, SHH, SMO, SUFU, NF2

Caption: a, b, In contrast with the well-known tumor promoting role of the heterotrimeric G protein Gαs, this study suggests that Gαs and its downstream effector PKA function as part of a tumor suppressive circuitry regulating the fate of GLI+ stem cells (shown in blue in a), in part by restraining the transcriptional activity YAP1 and GLI, independently of canonical Hippo and SHH signaling (b). Disruption of this Gαs-PKA signaling axis in the epidermis is sufficient to promote rapid stem cell expansion and basal cell carcinoma formation, while overactivation of this signaling pathway leads to hair follicle stem cell depletion and hair loss (a). See text for more details.
Paper: Inactivation of a Gαs-PKA tumor suppressor pathway in skin stem cells initiates basal-cell carcinogenesis. Ramiro Iglesias-Bartolome, et al. Nat Cell Biol. 2015 Jun;17(6):793-803. PMC4449815, F8
Pathway figure: Inactivation of a GAs-PKA tumor suppressor pathway in skin stem cells initiates basal-cell carcinogenesis
